Pathway: pentose phosphate pathway
Organism: Burkholderia cenocepacia (strain HI2424)

Class: Carbohydrate degradation

Sub-pathway: D-ribose 5-phosphate from D-ribulose 5-phosphate (non-oxidative stage)
Step 1 of 1: Ribose-5-phosphate isomerase A, gene rpiA (Bcen2424_1549), UniProt A0K724, EC 5.3.1.6
  aldehydo-D-ribose 5-phosphate = D-ribulose 5-phosphate [RHEA:14657]
  Evidence for the pathway: by sequence model

Sub-pathway: D-glyceraldehyde 3-phosphate and beta-D-fructose 6-phosphate from D-ribose 5-phosphate and D-xylulose 5-phosphate (non-oxidative stage)
Step 2 of 3: Transaldolase, gene tal (Bcen2424_2335), UniProt A0K9A9, EC 2.2.1.2
  D-sedoheptulose 7-phosphate + D-glyceraldehyde 3-phosphate = D-erythrose 4-phosphate + beta-D-fructose 6-phosphate [RHEA:17053]
  Location: Cytoplasm
  Function: Transaldolase involved in the non-oxidative phase in the pentose phosphate pathway. Catalyzes the reversible conversion of sedoheptulose-7-phosphate and D-glyceraldehyde 3-phosphate into erythrose-4-phosphate and beta-D-fructose 6-phosphate. Transaldolase is important for the balance of metabolites in the pentose-phosphate pathway.
  Evidence for the pathway: by sequence model
